Pathway: protein ubiquitination
Organism: Komagataella phaffii (strain ATCC 76273 / CBS 7435 / CECT 11047 / NRRL Y-11430 / Wegner 21-1) (Yeast) (Pichia pastoris)

Class: Protein modification

Member: Ubiquitin-conjugating enzyme E2 enzyme activator PEX22, gene PEX22 (PP7435_Chr3-2007), UniProt A0A1G4KQF2
  Location: Peroxisome membrane; Single-pass membrane protein; Cytoplasmic side
  Function: Peroxisome assembly protein that acts late in peroxisomal matrix protein import, after matrix protein translocation (PubMed:11003648). Assists in the ubiquitination of peroxisomal proteins by anchoring ubiquitin-conjugating enzyme E2 PEX4 to the peroxisomal membrane (PubMed:10402463). Also stimulates PEX4 enzymatic activity (By similarity).
  Evidence for the pathway: by similarity
